Caption: Biosynthetic pathways of 1,2-PDO. a. Artificial pathway. (a1) lactate dehydrogenase (ldhA or lldh); (a2) lactoyl-CoA transferase (pct); (a3) CoA-dependent aldehyde dehydrogenase (pduP); (a4) lactaldehyde reductase (yahK). b. Natural pathway. (b1) methylglyoxal synthase; (b2) aldehyde oxidoreductase; (b3) glycerol dehydrogenase; (b4) methylglyoxal reductase; (b5) 1,2-propanediol reductase.
Paper: Metabolic engineering of Escherichia coli for the de novo stereospecific biosynthesis of 1,2-propanediol through lactic acid. Wei Niu, et al. Metab Eng Commun. 2019 Jun;8:e00082. PMC6304458, F1
Pathway figure: Biosynthetic pathways of 1,2-PDO
